Dalteparin
Rattus norvegicus, Comparative Toxicogenomics Database, MeSH D017985

Interactions in context:
- Dalteparin inhibits the reaction [Carbon Tetrachloride results in increased expression of ACTA2 protein] (PMID 17166617)
- Dalteparin inhibits the reaction [Carbon Tetrachloride results in increased expression of COL1A1 mRNA] (PMID 17166617)
- Dalteparin promotes the reaction [Carbon Tetrachloride results in increased expression of HGF protein] (PMID 17166617)
- Dalteparin promotes the reaction [Carbon Tetrachloride results in increased expression of PCNA protein] (PMID 17166617)
- Dalteparin inhibits the reaction [Carbon Tetrachloride results in increased expression of TGFB1 mRNA] (PMID 17166617)
- Dalteparin inhibits the reaction [Carbon Tetrachloride results in increased expression of TGFB1 protein] (PMID 17166617)
- Dalteparin affects the reaction [Doxorubicin affects the expression of TNF protein] (PMID 11244311)
